EC 2.4.1.17: glucuronosyltransferase (BRENDA) (part 10 of 18)

Finel, M.; Kurkela, M. The UDP-glucuronosyltransferases as oligomeric enzymes (2008), Curr. Drug Metab., 9, 70-76.
Organisms: Homo sapiens, Rattus norvegicus
Protein: UGT1A9 (O60656), UGT2B7 (P16662), UGT1A6 (P19224), UGT1A4 (P22310) (UGT1A9 (O60656): isozyme UGT1A9; isozyme UGT1A9; UGT2B7 (P16662): isozyme UGT2B7; isozyme UGT2B7; UGT1A6 (P19224): isozyme UGT1A6; isozyme UGT1A6; UGT1A4 (P22310): isozyme UGT1A4; isozyme UGT1A4) [Homo sapiens]; several isozymes, UGT1A isozyme occur in Wistar rats, not in Gunn rats [Rattus norvegicus]
Natural substrates and products: UGTs play an important role in the defense against potentially hazardous xenobiotics, and they participate in the metabolism and homeostasis of many endogenous compounds, including bilirubin and steroid hormones, overview [Rattus norvegicus, Homo sapiens]; UDP-D-glucuronate + acceptor -> UDP + acceptor beta-D-glucuronoside [Rattus norvegicus, Homo sapiens]; UDP-glucuronate + acceptor -> UDP + acceptor beta-glucuronoside [Homo sapiens]; UDP-glucuronate + serotonin -> UDP + serotonin beta-glucuronoside (isozyme UGT2B7) [Homo sapiens]
Substrates and products: tight protein-protein interaction between members of subfamilies UGT1A and UGT2B [Rattus norvegicus]; UDP-D-glucuronate + acceptor -> UDP + acceptor beta-D-glucuronoside (differences in substrate binding between isozymes of different oligomeric state, overview) [Rattus norvegicus, Homo sapiens]; UDP-glucuronate + acceptor -> UDP + acceptor beta-glucuronoside (differences in substrate binding between isozymes of different oligomeric state, overview) [Homo sapiens]
Inhibitors (-): beta-phenyllongifolol (specific for isozyme UGT2B7) [Homo sapiens]; isozyme UGT1A6 is more sensitive to detergent inhibition as isozyme UGT1A9; isozyme UGT1A6 is more sensitive to detergent inhibition as isozyme UGT1A9 [Homo sapiens]
Localisation: endoplasmic reticulum membrane (integral) [Rattus norvegicus, Homo sapiens]; microsome [Rattus norvegicus]
Source tissue: intestine [Rattus norvegicus, Homo sapiens]; liver [Rattus norvegicus, Homo sapiens]; wide tissue distribution [Rattus norvegicus, Homo sapiens]
Variants: a truncated mutant of UGT1A6, whose transmembrane helix is deleted, is still associated to the endoplasmic reticulum membrane, overview [Homo sapiens]; a truncated mutant of UGT2B1, whose transmembrane helix is deleted, is still associated to the endoplasmic reticulum membrane, overview [Rattus norvegicus]
Subunits: the enzyme is composed of an N-terminal domain with an aglycon binding site, a short transmembrane sequence, a C-terminal domain with UDP-glucuronic acid binding site, a transmembrane heleix and a cytoplasmic tail, primary to quarternary structure and oligomeric state analysis of several isozymes, homo- and heterooligomerization, detailed overview [Homo sapiens]; the enzyme is composed of an N-terminal domain with an aglycon binding site, a short transmembrane sequence, a C-terminal domain with UDP-glucuronic acid binding site, a transmembrane helix and a cytoplasmic tail, primary to quarternary structure and oligomeric state analysis of several isozymes, detailed overview [Rattus norvegicus]
Cloning: co-expression of His-tagged and HA-tagged isozymes UGT1A6 and UGT1A9 in baculovrisu-infected insect cells [Homo sapiens]; co-expression of isozyme UGT1A6 mutant Y485D with His-tagged isozyme UGT2B7 [Homo sapiens]; co-expression of isozyme UGT1A6 mutant Y485D with His-tagged isozyme UGT2B7, co-expression of isozyme UGT1A6 mutant Y485D with isozyme UGT1A4 showing high protein-protein interactions, co-expression of His-tagged and HA-tagged isozymes UGT1A6 and UGT1A9 in baculovirus-infected insect cells [Homo sapiens]; co-expression of isozyme UGT1A6 mutant Y485D with isozyme UGT1A4 showing high protein-protein interactions [Homo sapiens]
Purification: recombinant His-tagged isozyme UGT1A9 by nickel affinity chromatography [Homo sapiens]; recombinant isozyme UGT1A6 mutant Y485D with isozyme UGT1A4, after co-expression, by affinity chromatography [Homo sapiens]; recombinant isozyme UGT1A6 mutant Y485D with isozyme UGT1A4, after co-expression, by affinity chromatography, recombinant His-tagged isozyme UGT1A6 by nickel affinity chromatography [Homo sapiens]
Names used: UGTs belong to the GT1 family of glycosyltransferases [Homo sapiens]; UDP-glucuronosyltransferase [Rattus norvegicus, Homo sapiens]; UGT [Rattus norvegicus, Homo sapiens]; UGT1A4 [Homo sapiens]; UGT1A6 [Homo sapiens]; UGT1A9 [Homo sapiens]; UGT2B7 [Homo sapiens]

Fujiwara, R.; Nakajima, M.; Yamanaka, H.; Katoh, M.; Yokoi, T. Interactions between human UGT1A1, UGT1A4, and UGT1A6 affect their enzymatic activities (2007), Drug Metab. Dispos., 35, 1781-1787.
Organisms: Homo sapiens
Protein: UGT1A4 (P22310)
Substrates and products: UDP-glucuronic acid + diclofenac -> UDP + diclofenac O-glucuronide; UDP-glucuronic acid + imipramine -> UDP + imipramine N-glucuronide; UDP-glucuronic acid + serotonin -> UDP + serotonin O-glucuronide; UDP-glucuronic acid + trifluoperazine -> UDP + trifluoperazine N-glucuronide
Metals and ions: Mg2+
KM: co-expression of both UGT1A1 and UGT1A4 increases the Vmax values of UGT1A6-catalyzed serotonin and diclofenac O-glucuronide formation; coexpression of UGT1A1 decreases the Vmax value of UGT1A4-catalyzed imipramine N-glucuronide formation but has no effect on UGT1A4-catalyzed trifluoperazine N-glucuronide formation. Coexpression of UGT1A6 has no effect on UGT1A4-catalyzed imipramine N-glucuronide formation but increases the Km and Vmax of UGT1A4-catalyzed trifluoperazine N-glucuronide formation; imipramine N-glucuronide formation: Vmax (pmol/min/unit): 134.9, 110.4 (1A4 co-expressed with isoform 1A1), 126 (1A4 co-expressed with isoform 1A6). Trifluoperazine N-glucuronide formation: 2.1, 2.0 (1A4 co-expressed with isoform 1A1), 5.1 (1A4 co-expressed with isoform 1A6); serotonin O-glucuronide formation: Vmax (nmol/min/unit): 1.5, 2.1 (1A6 co-expressed with isoform 1A1), 6.1 (1A6 co-expressed with isoform 1A4). Diclofenac O-glucuronide formation: 0.0284, 0.088 (1A6 co-expressed with isoform 1A1), 0.0758 (1A6 co-expressed with isoform 1A4); 0.0197 mM for Trifluoperazine (trifluoperazine N-glucuronide formation); 0.0198 mM for Trifluoperazine (trifluoperazine N-glucuronide formation, 1A4 co-expressed with isoform 1A4); 0.048 mM for Trifluoperazine (trifluoperazine N-glucuronide formation, 1A4 co-expressed with isoform 1A6); 1.1 mM for imipramine (imipramine N-glucuronide formation); 1.4 mM for imipramine (imipramine N-glucuronide formation, 1A4 co-expressed with isoform 1A4); 1.4 mM for imipramine (imipramine N-glucuronide formation, 1A4 co-expressed with isoform 1A6); 3.7 mM for serotonin (serotonin O-glucuronide formation, 1A4 co-expressed with isoform 1A6); 4.4 mM for serotonin (serotonin O-glucuronide formation, 1A4 co-expressed with isoform 1A4); 4.6 mM for serotonin (serotonin O-glucuronide formation)
Molecular weight: 50000 Da (SDS-PAGE, each UGT1A isoform shows a single band at 50 to 55 kDa, owing to the differences in the levels of glycosylation)
pH optimum: 7.4 (assay at)
Temperature optimum: 37 °C (assay at)
Cloning: expressed in HEK293 cells
Names used: UDP-glucuronosyltransferase; UGT 1A4; UGT 1A6

Sun, D.; Sharma, A.K.; Dellinger, R.W.; Blevins-Primeau, A.S.; Balliet, R.M.; Chen, G.; Boyiri, T.; Amin, S.; Lazarus, P. Glucuronidation of active tamoxifen metabolites by the human UDP glucuronosyltransferases (2007), Drug Metab. Dispos., 35, 2006-2014.
Organisms: Homo sapiens
Protein: UGT2B17 (O75795), UGT1A1 (P22309), UGT1A3 (P35503), UGT2B15 (P54855), UGT1A7 (Q9HAW7), UGT1A10 (Q9HAW8), UGT1A8 (Q9HAW9) (UGT2B17 (O75795): isozyme UGT2B17; isozyme UGT2B17; UGT1A1 (P22309): isozyme UGT1A1; isozyme UGT1A1; UGT1A1 (P22309): isozyme UGT2B7; isozyme UGT2B7; UGT1A3 (P35503): isozyme UGT1A3; isozyme UGT1A3; UGT2B15 (P54855): isozyme UGT2B15; isozyme UGT2B15; UGT1A7 (Q9HAW7): isozyme UGT1A7; isozyme UGT1A7; UGT1A10 (Q9HAW8): isozyme UGT1A10; isozyme UGT1A10; UGT1A8 (Q9HAW9): isozyme UGT1A8; isozyme UGT1A8; UGT1A8 (Q9HAW9): isozyme UGT1A9; isozyme UGT1A9)
Natural substrates and products: UDP-D-glucuronate + 4-hydroxy-N-desmethyl-tamoxifen -> UDP + 4-hydroxy-N-desmethyl-tamoxifen beta-D-glucuronoside (the enzyme is involved in metabolism and elimination of tamoxifen, TAM, and its major active metabolites 4-hydroxytamoxifen and 4-hydroxy-N-desmethyl-tamoxifen, i.e. endoxifen, by glucuronidation, overview); UDP-D-glucuronate + acceptor -> UDP + acceptor beta-D-glucuronoside (the enzyme is involved in detoxification reactions); UDP-D-glucuronate + cis-4-hydroxytamoxifen -> UDP + 4-hydroxytamoxifen beta-D-glucuronoside (the enzyme is involved in metabolism and elimination of tamoxifen, TAM, and its major active metabolites 4-hydroxytamoxifen and 4-hydroxy-N-desmethyl-tamoxifen, i.e. endoxifen, by glucuronidation, overview); UDP-D-glucuronate + tamoxifen + H+ -> UDP + tamoxifen beta-D-glucuronoside (the enzyme is involved in metabolism and elimination of tamoxifen, TAM, and its major active metabolites 4-hydroxytamoxifen and 4-hydroxy-N-desmethyl-tamoxifen, i.e. endoxifen, by glucuronidation, overview); UDP-D-glucuronate + trans-4-hydroxytamoxifen -> UDP + 4-hydroxytamoxifen beta-D-glucuronoside (the enzyme is involved in metabolism and elimination of tamoxifen, TAM, and its major active metabolites 4-hydroxytamoxifen and 4-hydroxy-N-desmethyl-tamoxifen, i.e. endoxifen, by glucuronidation, overview)
Substrates and products: isozyme UGT1A10 exhibits high overall glucuronidating activities compared to other UGT isozymes; isozyme UGT1A8 exhibits high overall glucuronidating activities compared to other UGT isozymes; isozyme UGT2B7 exhibits high overall glucuronidating activities compared to other UGT isozymes; isozymes UGT1A10, UGT1A8, and UGT2B7 exhibit the highest overall glucuronidating activities of the UGT isozymes; no activity by isozyme UGT2B15 with trans-4-hydroxytamoxifen; UDP-D-glucuronate + 4-hydroxy-N-desmethyl-tamoxifen -> UDP + 4-hydroxy-N-desmethyl-tamoxifen beta-D-glucuronoside (i.e. endoxifen, substrate synthesis, overview, O-glucuronidation by liver microsomes; product: product identification by HPLC and mass spectrometry analysis); UDP-D-glucuronate + acceptor -> UDP + acceptor beta-D-glucuronoside; UDP-D-glucuronate + cis-4-hydroxytamoxifen -> UDP + 4-hydroxytamoxifen beta-D-glucuronoside (N- and O-glucuronidation by liver microsomes; product: product identification by HPLC and mass spectrometry analysis); UDP-D-glucuronate + tamoxifen + H+ -> UDP + tamoxifen beta-D-glucuronoside (N- and O-glucuronidation by liver microsomes; product: product identification by HPLC and mass spectrometry analysis); UDP-D-glucuronate + trans-4-hydroxytamoxifen -> UDP + 4-hydroxytamoxifen beta-D-glucuronoside (N- and O-glucuronidation by liver microsomes; product: product identification by HPLC and mass spectrometry analysis); UDP-D-glucuronate + trans-4-hydroxytamoxifen -> UDP + 4-hydroxytamoxifen beta-D-glucuronoside (N- and O-glucuronidation by liver microsomes, no activity by isozyme UGT2B15; product: product identification by HPLC and mass spectrometry analysis)
Metals and ions: Mg2+
KM: 0.004 mM for trans-4-hydroxytamoxifen (pH 7.4, 37°C, isozyme UGT2B7); 0.0074 mM for cis-4-hydroxytamoxifen (pH 7.4, 37°C, isozyme UGT1A7); 0.015 mM for cis-4-hydroxytamoxifen (pH 7.4, 37°C, isozyme UGT2B7); 0.018 mM for cis-4-hydroxytamoxifen (pH 7.4, 37°C, isozyme UGT2B17); 0.02 mM for cis-4-hydroxytamoxifen (pH 7.4, 37°C, isozyme UGT2B15); 0.023 mM for trans-4-hydroxytamoxifen (pH 7.4, 37°C, isozyme UGT1A8); 0.03 mM for cis-4-hydroxytamoxifen (pH 7.4, 37°C, isozyme UGT1A10); 0.041 mM for cis-4-hydroxytamoxifen (pH 7.4, 37°C, isozyme UGT2B17); 0.056 mM for cis-4-hydroxytamoxifen (pH 7.4, 37°C, isozyme UGT1A8); 0.07 mM for cis-4-hydroxytamoxifen (pH 7.4, 37°C, isozyme UGT1A9); 0.094 mM for trans-4-hydroxytamoxifen (pH 7.4, 37°C, isozyme UGT1A3); 0.096 mM for trans-4-hydroxytamoxifen (pH 7.4, 37°C, isozyme UGT1A10); 0.124 mM for trans-4-hydroxytamoxifen (pH 7.4, 37°C, isozyme UGT1A1); 0.165 mM for cis-4-hydroxytamoxifen (pH 7.4, 37°C, isozyme UGT1A3); 0.166 mM for trans-4-hydroxytamoxifen (pH 7.4, 37°C, isozyme UGT1A7); 0.193 mM for cis-4-hydroxytamoxifen (pH 7.4, 37°C, isozyme UGT1A1); 0.319 mM for trans-4-hydroxytamoxifen (pH 7.4, 37°C, isozyme UGT1A9)
Localisation: microsome
Source tissue: liver
pH optimum: 7.4 (assay at)
Temperature optimum: 37 °C (assay at)
Cloning: isozyme UGT1A3, DNA and amino acid sequence determination and analysis, overexpression of isozyme UGT1A3 in HEK-293 cells; isozyme UGT1A3, DNA and amino acid sequence determination and analysis, overexpression of isozymes UGT1A3 and UGT1A8 in HEK-293 cells; overexpression of isozyme UGT1A8 in HEK-293 cells
Names used: UDP glucuronosyltransferase

Mano, Y.; Usui, T.; Kamimura, H. The UDP-glucuronosyltransferase 2B7 isozyme is responsible for gemfibrozil glucuronidation in the human liver (2007), Drug Metab. Dispos., 35, 2040-2044.
Organisms: Homo sapiens
Protein: diverse isozymes
Natural substrates and products: UDP-D-glucuronate + acceptor -> UDP + acceptor beta-D-glucuronoside; UDP-D-glucuronate + estradiol -> UDP + estradiol 3-O-beta-D-glucuronoside (isozymes UGT1A1 and UGT1A9); UDP-D-glucuronate + flurbiprofen -> UDP + flurbiprofen beta-D-glucuronoside (isozyme UGT2B7); UDP-D-glucuronate + gemfibrozil -> UDP + gemfibrozil beta-D-glucuronoside (gemfibrozil is a fibrate hypolipidemic agent, isozyme UGT2B7 in the liver); UDP-D-glucuronate + morphine -> UDP + morphine 3-O-beta-D-glucuronoside (isozyme UGT2B7); UDP-D-glucuronate + propofol -> UDP + propofol beta-D-glucuronoside (isozymes UGT1A1 and UGT1A9)
Substrates and products: UDP-D-glucuronate + gemfibrozil -> UDP + gemfibrozil beta-D-glucuronoside (activity with isozymes UGT1A1, UGT1A3, UGT1A9, UGT2B4, UGT2B7, UGT2B17, and especially with isozyme UGT2B7 showing the highest activity)
Metals and ions: Mg2+
KM: enzyme kinetics with substrate gemfibrozil follow Michaelis-Menten kinetics; 0.0022 mM for gemfibrozil (pH 7.5, 37°C, isozyme UGT2B7)
Localisation: microsome
Source tissue: liver
pH optimum: 7.5 (assay at)
Temperature optimum: 37 °C (assay at)

Rowland, A.; Knights, K.M.; Mackenzie, P.I.; Miners, J.O. The albumin effect and drug glucuronidation: bovine serum albumin and fatty acid-free human serum albumin enhance the glucuronidation of UDP-glucuronosyltransferase (UGT) 1A9 substrates but not UGT1A1 and UGT1A6 activities (2008), Drug Metab. Dispos., 36, 1056-1062.
Organisms: Homo sapiens
Protein: UGT1A9 (O60656) (isozymes UGT1A1, UGT1A6, and UGT1A9)
Natural substrates and products: UDP-D-glucuronate + acceptor -> UDP + acceptor beta-D-glucuronoside
Substrates and products: UDP-D-glucuronate + 4-methylumbelliferone -> UDP + 4-methylumbelliferyl beta-D-glucuronoside; UDP-D-glucuronate + propofol -> UDP + propofol beta-D-glucuronoside
Metals and ions: Mg2+
Activators (+): bovine serum albumin (activates isozyme UGT1A9 by reducing the Km of the substrates, overview); fatty acid-free human serum albumin (activates isozyme UGT1A9 by reducing the Km of the substrates, overview); no activation by human serum albumin
Inhibitors (-): long-chain unsaturated fatty acids (selective inhibition of some UGT isozymes)
KM: 0.0029 mM for 4-Methylumbelliferone (pH 7.4, 37°C, isozyme UGT1A9 in presence of 2% fatty acid-free human serum albumin); 0.0072 mM for propofol (pH 7.4, 37°C, isozyme UGT1A9 in presence of 2% fatty acid-free human serum albumin); 0.0106 mM for propofol (pH 7.4, 37°C, liver microsomes in presence of 2% fatty acid-free human serum albumin); 0.0134 mM for 4-Methylumbelliferone (pH 7.4, 37°C, isozyme UGT1A9); 0.041 mM for propofol (pH 7.4, 37°C, isozyme UGT1A9); 0.127 mM for propofol (pH 7.4, 37°C, liver microsomes)
Localisation: microsome
Source tissue: liver
pH optimum: 7.4 (assay at)
Temperature optimum: 37 °C (assay at)
Cloning: expression of isozymes UGT1A1, UGT1A6, and UGT1A9 in HEK-293 cells
Names used: UDP-glucuronosyltransferase 1A9; UGT1A9

Kaivosaari, S.; Toivonen, P.; Aitio, O.; Sipilae, J.; Koskinen, M.; Salonen, J.S.; Finel, M. Regio- and stereospecific N-glucuronidation of medetomidine: the differences between UDP glucuronosyltransferase (UGT) 1A4 and UGT2B10 account for the complex kinetics of human liver microsomes (2008), Drug Metab. Dispos., 36, 1529-1537.
Organisms: Homo sapiens
Protein: UGT2B10 (P36537) (isozyme UGT1A4; UGT2B10 (P36537): isozyme UGT2B10)
Natural substrates and products: 2 UDP-D-glucuronate + 2 dexmedetomidine -> 2 UDP + dexmedetomidine N1-beta-D-glucuronoside + dexmedetomidine N3-beta-D-glucuronoside (the major metabolic pathway of dexmedetomidine, i.e. (4S)-[1-(2,3-dimethylphenyl)ethyl]-1H-imidazole, in humans is N-glucuronidation at the imidazolate nitrogens to N3- and N1-glucuronides); 2 UDP-D-glucuronate + 2 levomedetomidine -> 2 UDP + levomedetomidine N1-beta-D-glucuronoside + dexmedetomidine N3-beta-D-glucuronoside (the major metabolic pathway of levomedetomidine, i.e. (4R)-[1-(2,3-dimethylphenyl)ethyl]-1H-imidazole, in humans is N-glucuronidation at the imidazolate nitrogens to N3-glucuronide); UDP-D-glucuronate + acceptor -> UDP + acceptor beta-D-glucuronoside
Substrates and products: 2 UDP-D-glucuronate + 2 dexmedetomidine -> 2 UDP + dexmedetomidine N1-beta-D-glucuronoside + dexmedetomidine N3-beta-D-glucuronoside (i.e. (+)-4-(S)-[1-(2,3-dimethylphenyl)ethyl]-1H-imidazole, NMR product structure analysis, product ratios of isozyme UGT1A4, overview); 2 UDP-D-glucuronate + 2 dexmedetomidine -> 2 UDP + dexmedetomidine N1-beta-D-glucuronoside + dexmedetomidine N3-beta-D-glucuronoside (i.e. (+)-4-(S)-[1-(2,3-dimethylphenyl)ethyl]-1H-imidazole, NMR product structure analysis, product ratios of isozyme UGT2B10, overview); 2 UDP-D-glucuronate + 2 levomedetomidine -> 2 UDP + levomedetomidine N1-beta-D-glucuronoside + dexmedetomidine N3-beta-D-glucuronoside (i.e. (4R)-[1-(2,3-dimethylphenyl)ethyl]-1H-imidazole, NMR product structure analysis, product ratios of isozyme UGT1A4, isozyme UGT1A4 shows low activity producing N1- and N3-glucuronides, overview); 2 UDP-D-glucuronate + 2 levomedetomidine -> 2 UDP + levomedetomidine N1-beta-D-glucuronoside + dexmedetomidine N3-beta-D-glucuronoside (i.e. (4R)-[1-(2,3-dimethylphenyl)ethyl]-1H-imidazole, NMR product structure analysis, product ratios of isozyme UGT2B10, isozyme UGT2B10 exclusively produces N3-glucuronides, overview); regioselectivity of recombinant isozymes and liver microsomes, overview
Metals and ions: Mg2+
Activators (+): alamethicin (a pore-forming peptide, activates the activity of liver microsomes, but not of purified recombinant isozyme, with substrates dexmedetomidine and levomedetomidine)
KM: kinetic analysis, recombinant isozyme UGT1A4, and liver microsomes, with substrates dexmedetomidine and levomedetomidine, overview; kinetic analysis, recombinant isozyme UGT2B10, and liver microsomes, with substrates dexmedetomidine and levomedetomidine, overview
Localisation: microsome
Source tissue: liver
pH optimum: 7.4 (assay at)
Temperature optimum: 37 °C (assay at)
Names used: UDP glucuronosyltransferase 1A4; UDP glucuronosyltransferase 2B10; UGT1A4; UGT2B10

Liu, H.X.; Liu, Y.; Zhang, J.W.; Li, W.; Liu, H.T.; Yang, L. UDP-glucuronosyltransferase 1A6 is the major isozyme responsible for protocatechuic aldehyde glucuronidation in human liver microsomes (2008), Drug Metab. Dispos., 36, 1562-1569.
Organisms: Homo sapiens
Protein: UGT1A6 (P19224)
Natural substrates and products: UDP-D-glucuronate + acceptor -> UDP + acceptor beta-D-glucuronoside; UDP-D-glucuronate + protocatechuic aldehyde -> UDP + ?
Substrates and products: UDP-D-glucuronate + protocatechuic aldehyde -> UDP + ? (i.e. 3,4-dihydroxybenzaldehyde, the reaction is catalyzed by recombinant isozyme UGT1A6, especially, and also by isozyme UGT1A9, as well as by liver and intestine microsomes, overview)
Metals and ions: Mg2+
Inhibitors (-): androsterone (inhibits protocatechuic aldehyde glucuronidation by isozyme UGT1A9 and slightly by liver microsomes); Phenylbutazone (inhibits protocatechuic aldehyde glucuronidation by isozyme UGT1A6 and liver microsomes)
IC50: 0.0271 mM for androsterone (pH 7.5, 37°C, recombinant isozyme UGT1A9); 0.0455 mM for Phenylbutazone (pH 7.5, 37°C, recombinant isozyme UGT1A6); 0.0619 mM for Phenylbutazone (pH 7.5, 37°C, liver microsomes)
KM: kinetics analysis using ecombinant isozymes UGT1A6 and UGT1A9, and liver and intestine microsomes, overview; 0.211 mM for Protocatechuic aldehyde (pH 7.5, 37°C, recombinant isozyme UGT1A6, formation of product M2); 0.2385 mM for Protocatechuic aldehyde (pH 7.5, 37°C, recombinant isozyme UGT1A9, formation of product M2); 0.337 mM for Protocatechuic aldehyde (pH 7.5, 37°C, liver microsomes, formation of product M2); 0.3675 mM for Protocatechuic aldehyde (pH 7.5, 37°C, recombinant isozyme UGT1A6, formation of product M1); 0.38 mM for Protocatechuic aldehyde (pH 7.5, 37°C, recombinant isozyme UGT1A9, formation of product M1); 0.433 mM for Protocatechuic aldehyde (pH 7.5, 37°C, liver microsomes, formation of product M1); 0.494 mM for Protocatechuic aldehyde (pH 7.5, 37°C, intestine microsomes, formation of product M2); 0.627 mM for Protocatechuic aldehyde (pH 7.5, 37°C, intestine microsomes, formation of product M1)
Localisation: microsome
Source tissue: intestine; liver
pH optimum: 7.5 (assay at)
Temperature optimum: 37 °C (assay at)
Names used: UDP-glucuronosyltransferase 1A6; UGT1A6

Shiratani, H.; Katoh, M.; Nakajima, M.; Yokoi, T. Species differences in UDP-glucuronosyltransferase activities in mice and rats (2008), Drug Metab. Dispos., 36, 1745-1752.
Organisms: Mus musculus, Rattus norvegicus
Protein: C57BL/6J mic, BALB/c, C3H/HeJ, DBA/2, ddY, and ICR mice [Mus musculus]; Sprague-Dawley rats [Rattus norvegicus]
Natural substrates and products: comparison of murine and rat UGT activity and substrate specificity using duodenum and liver microsomes, overview [Mus musculus, Rattus norvegicus]; UDP-D-glucuronate + 4-nitrophenol -> UDP + 4-nitrophenyl O-beta-D-glucuronoside [Mus musculus, Rattus norvegicus]; UDP-D-glucuronate + acceptor -> UDP + acceptor beta-D-glucuronoside [Mus musculus, Rattus norvegicus]; UDP-D-glucuronate + estradiol -> UDP + estradiol 3-O-beta-D-glucuronoside [Mus musculus, Rattus norvegicus]; UDP-D-glucuronate + morphine -> UDP + morphine 3-O-beta-D-glucuronoside [Mus musculus, Rattus norvegicus]; UDP-D-glucuronate + mycophenolate -> UDP + ? [Mus musculus, Rattus norvegicus]
Substrates and products: UDP-D-glucuronate + 4-methylumbelliferone -> UDP + 4-methylumbelliferyl beta-D-glucuronoside [Mus musculus, Rattus norvegicus]
Metals and ions: Mg2+ [Mus musculus, Rattus norvegicus]
KM: 0.035 mM for estradiol (pH 7.4, 37°C) [Rattus norvegicus]; 0.042 mM for estradiol (pH 7.4, 37°C) [Mus musculus]; 0.164 mM for 4-Methylumbelliferone (pH 7.4, 37°C) [Mus musculus]; 0.32 mM for morphine (pH 7.4, 37°C) [Rattus norvegicus]; 0.34 mM for mycophenolate (pH 7.4, 37°C) [Rattus norvegicus]; 0.416 mM for 4-Methylumbelliferone (pH 7.4, 37°C) [Rattus norvegicus]; 0.494 mM for 4-nitrophenol (above, pH 7.4, 37°C) [Rattus norvegicus]; 1.272 mM for mycophenolate (pH 7.4, 37°C) [Mus musculus]; 1.5 mM for 4-nitrophenol (above, pH 7.4, 37°C) [Mus musculus]; 2.38 mM for morphine (pH 7.4, 37°C) [Mus musculus]
Localisation: microsome [Mus musculus, Rattus norvegicus]
Source tissue: colon [Mus musculus, Rattus norvegicus]; duodenum [Mus musculus, Rattus norvegicus]; ileum [Mus musculus, Rattus norvegicus]; jejunum [Mus musculus, Rattus norvegicus]; liver [Mus musculus, Rattus norvegicus]
pH optimum: 7.4 (assay at) [Mus musculus, Rattus norvegicus]
Temperature optimum: 37 °C (assay at) [Mus musculus, Rattus norvegicus]
Names used: UDP-glucuronosyltransferase [Mus musculus, Rattus norvegicus]; UGT [Mus musculus, Rattus norvegicus]

Fujiwara, R.; Nakajima, M.; Yamanaka, H.; Katoh, M.; Yokoi, T. Product inhibition of UDP-glucuronosyltransferase (UGT) enzymes by UDP obfuscates the inhibitory effects of UGT substrates (2008), Drug Metab. Dispos., 36, 361-367.
Organisms: Homo sapiens
Protein: UGT1A6 (P19224), UGT1A4 (P22310) (isozyme UGT1A1; UGT1A6 (P19224): isozyme UGT1A6; isozyme UGT1A6; UGT1A4 (P22310): isozyme UGT1A4; isozyme UGT1A4)
Natural substrates and products: UDP-D-glucuronate + acceptor -> UDP + acceptor beta-D-glucuronoside
Substrates and products: UDP-D-glucuronate + 1-naphthol -> UDP + 1-naphthyl beta-D-glucuronoside (reaction of isozyme UGT1A6); UDP-D-glucuronate + 2-naphthol -> UDP + 2-naphthyl beta-D-glucuronoside; UDP-D-glucuronate + 4-methylumbelliferone -> UDP + 4-methylumbelliferyl beta-D-glucuronoside; UDP-D-glucuronate + 4-nitrophenol -> UDP + 4-nitrophenyl beta-D-glucuronoside; UDP-D-glucuronate + estradiol -> UDP + estradiol 3-O-beta-D-glucuronoside (reaction of isozyme UGT1A1); UDP-D-glucuronate + imipramine -> UDP + imipramine N-beta-D-glucuronoside (reaction of isozyme UGT1A4); UDP-D-glucuronate + serotonin -> UDP + serotonin O-beta-D-glucuronoside (reaction of isozyme UGT1A6)
Metals and ions: Mg2+
Inhibitors (-): 1-naphthol (inhibitory effects on different isozymes with different substrates, overview; inhibitory effects on different isozymes with different substrates, overview; inhibitory effects on different isozymes with different substrates, overview); 1-naphthol O-glucuronide (inhibitory effects on different isozymes with different substrates, overview; inhibitory effects on different isozymes with different substrates, overview; inhibitory effects on different isozymes with different substrates, overview); 1-naphthol, 2-naphthol, 4-nitrophenol, and 4-methylumbelliferone with high turnover rates show more potent inhibition of the activity in human liver microsomes compared with that by the recombinant UGT1A1, inhibitory effects of UDP on UGT, overview; 1-naphthol, 2-naphthol, 4-nitrophenol, and 4-methylumbelliferone with high turnover rates show more potent inhibition of the activity in human liver microsomes, inhibitory effects of UDP on UGT, overview; 1-naphthol, 2-naphthol, 4-nitrophenol, and 4-methylumbelliferone with high turnover rates show more potent inhibition of the activity in human liver microsomes, inhibitory effects of UDP on UGT, overview; UDP (strongly inhibits isozymes UGT1A1 and UGT1A4 in a competitive manner for the 5'-diphosphoglucuronic acid binding; strongly inhibits isozymes UGT1A1 and UGT1A4 in a competitive manner for the 5'-diphosphoglucuronic acid binding; strongly inhibits isozymes UGT1A1 and UGT1A4 in a competitive manner for the 5'-diphosphoglucuronic acid binding)
IC50: 0.007 mM for UDP (pH 7.4, 37°C, isozyme and UGT1A1); 0.047 mM for UDP (pH 7.4, 37°C, isozyme and UGT1A4)
Localisation: microsome
Source tissue: liver
pH optimum: 7.4 (assay at)
Temperature optimum: 37 °C (assay at)
Names used: UDP-glucuronosyltransferase; UGT

Kato, Y.; Ikushiro, S.; Emi, Y.; Tamaki, S.; Suzuki, H.; Sakaki, T.; Yamada, S.; Degawa, M. Hepatic UDP-glucuronosyltransferases responsible for glucuronidation of thyroxine in humans (2008), Drug Metab. Dispos., 36, 51-55.
Organisms: Homo sapiens
Natural substrates and products: UDP-D-glucuronate + acceptor -> UDP + acceptor beta-D-glucuronoside; UDP-D-glucuronate + thyroxine -> UDP + thyroxine beta-D-glucuronoside (glucuronidation of the thyroid hormone thyroxine, T4, in the human liver, the T4 glucuronidation activities of recombinant human UGT isoforms and microsomes)
Substrates and products: UDP-D-glucuronate + beta-estradiol -> UDP + beta-estradiol 3-O-beta-D-glucuronoside; UDP-D-glucuronate + propofol -> UDP + propofol beta-D-glucuronoside; UDP-D-glucuronate + thyroxine -> UDP + thyroxine beta-D-glucuronoside; UDP-D-glucuronate + trifluoperazine -> UDP + trifluoperazine beta-D-glucuronoside
Metals and ions: Mg2+
Specific activity: substrate specificity of liver microsome samples, overview
Localisation: microsome
Source tissue: liver
pH optimum: 7.4 (assay at)
Temperature optimum: 37 °C (assay at)
Names used: UDP-glucuronosyltransferase; UGT

Ohno, S.; Kawana, K.; Nakajin, S. Contribution of UDP-glucuronosyltransferase 1A1 and 1A8 to morphine-6-glucuronidation and its kinetic properties (2008), Drug Metab. Dispos., 36, 688-694.
Organisms: Homo sapiens
Protein: UGT1A1 (P22309) (isozyme UGT1A8; UGT1A1 (P22309): isozyme UGT1A1; isozyme UGT1A1)
Natural substrates and products: UDP-D-glucuronate + acceptor -> UDP + acceptor beta-D-glucuronoside; UDP-D-glucuronate + morphine -> UDP + morphine 6-beta-D-glucuronoside (the metabolic conversion of morphine to morphine-6-glucuronide plays a significant role in mediation of the clinical effect of morphine because of the superior analgesic effect of morphine-6-glucuronide)
Substrates and products: substrate specificity of UGT isozymes with morphine, overview, no or poor activity with isozymes UGT1A3, UGT1A4, UGT1A6, UGT1A7, UGT1A9, UGT1A10, UGT2B15, and UGT2B17; UDP-D-glucuronate + morphine -> UDP + morphine 6-beta-D-glucuronoside (isozyme UGT1A1, as the morphine concentration approaches 0.1 mM, morphine-6-glucuronidation activity gradually decreases, and the kinetics closely resemble substrate inhibition Michaelis-Menten kinetic behavior); UDP-D-glucuronate + morphine -> UDP + morphine 6-beta-D-glucuronoside (isozyme UGT1A8, as the morphine concentration approaches 0.1 mM, morphine-6-glucuronidation activity gradually decreases, and the kinetics closely resemble substrate inhibition Michaelis-Menten kinetic behavior); UDP-D-glucuronate + morphine -> UDP + morphine 3-beta-D-glucuronoside (activity of isozyme UGT1A8)
Metals and ions: Mg2+
Inhibitors (-): morphine
Ki: 0.088 mM for morphine (pH 7.5, 37°C, isozyme UGT1A8); 0.219 mM for morphine (pH 7.5, 37°C, isozyme UGT1A1)
KM: kinetic analysis, isozyme UGT1A1 shows biphasic Michaelis-Menten kinetic behavior with substrate morphine, overview; kinetic analysis, isozyme UGT1A8 shows biphasic Michaelis-Menten kinetic behavior with substrate morphine, overview; 0.0355 mM for morphine (pH 7.5, 37°C, isozyme UGT1A8, at 0.05 mM morphine); 0.0404 mM for morphine (pH 7.5, 37°C, isozyme UGT1A1, at 0.05 mM morphine); 0.0679 mM for morphine (pH 7.5, 37°C, isozyme UGT1A1, at 2.5 mM morphine); 0.0681 mM for morphine (pH 7.5, 37°C, isozyme UGT1A8, at 2.5 mM morphine)
Localisation: microsome
Source tissue: intestine; liver
pH optimum: 7.5 (assay at)
Temperature optimum: 37 °C (assay at)
Cloning: expression of isozyme UGT1A1 in baculovirus-infected insect cells; expression of isozyme UGT1A8 in baculovirus-infected insect cells
Names used: UDP-glucuronosyltransferase 1A1; UDP-glucuronosyltransferase 1A8

Fujiwara, R.; Nakajima, M.; Yamanaka, H.; Yokoi, T. Key amino acid residues responsible for the differences in substrate specificity of human UDP-glucuronosyltransferase (UGT) 1A9 and UGT1A8 (2009), Drug Metab. Dispos., 37, 41-46.
Organisms: Homo sapiens
Protein: UGT1A9 (O60656), UGT1A7 (Q9HAW7), UGT1A10 (Q9HAW8), UGT1A8 (Q9HAW9) (isoform UGT1A8; isoform UGT1A9; UGT1A9 (O60656): isozyme UGT1A9; isozyme UGT1A9; UGT1A7 (Q9HAW7): isozyme UGT1A7; isozyme UGT1A7; UGT1A10 (Q9HAW8): isozyme UGT1A10; isozyme UGT1A10; UGT1A8 (Q9HAW9): isozyme UGT1A8; isozyme UGT1A8)
Natural substrates and products: UDP-D-glucuronate + 3-hydroxydesloratadine -> UDP + 3-hydroxydesloratadine beta-O-D-glucuronoside (specific substrate of isozyme UGT1A8); UDP-D-glucuronate + acceptor -> UDP + acceptor beta-D-glucuronoside (the enzyme plays a key role in the metabolism of endogenous and exogenous compounds)
Substrates and products: 3-hydroxydesloratadine + UDP-glucuronate -> UDP + 3-hydroxydesloratadinyl-O-glucuronide (specific substrate of isoform UGT1A8); 3-hydroxydesloratadine + UDP-glucuronate -> UDP + 3-hydroxydesloratadinyl-O-glucuronide (specific substrate of isoform UGT1A8, substrate of isoform UGT1A9 mutant N152A); 4-methylumbelliferone + UDP-glucuronate -> UDP + 4-methylumbelliferyl-7-O-beta-D-glucuronide; 4-nitrophenol + UDP-glucuronate -> 4-nitrophenyl beta-D-glucuronide + UDP; key amino acid residues responsible for the differences in substrate specificity of isozymes UGT1A9 and UGT1A8, overview; no substrate of isoform UGT1A8: 4-nitrophenol; UDP-D-glucuronate + 4-methylumbelliferone -> UDP + 4-methylumbelliferyl beta-O-glucuronoside; UDP-D-glucuronate + 4-nitrophenol -> UDP + 4-nitrophenyl beta-O-D-glucuronoside
Metals and ions: Mg2+
KM: kinetic analysis of wild-type isozyme UGT1A9 and mutants expressed in HEK293 cells, overview; 0.0021 mM for 4-Methylumbelliferone (mutant L173A, pH 7.4, 37°C); 0.0036 mM for 4-Methylumbelliferone (mutant K91M/A92D, pH 7.4, 37°C); 0.0044 mM for 4-Methylumbelliferone (wild-type, pH 7.4, 37°C); 0.0044 mM for 4-Methylumbelliferone (mutant E241A, pH 7.4, 37°C); 0.0056 mM for 4-Methylumbelliferone (mutant Y106F/G111S/D115G, pH 7.4, 37°C); 0.0059 mM for 4-Methylumbelliferone (mutant L219F/H221Q/R222Y, pH 7.4, 37°C); 0.0091 mM for 4-Methylumbelliferone (mutant N152A, pH 7.4, 37°C); 0.0101 mM for 4-Methylumbelliferone (mutant R42Q, pH 7.4, 37°C); 0.0102 mM for 4-nitrophenol (mutant Y106F/G111S/D115G, pH 7.4, 37°C); 0.0152 mM for 4-nitrophenol (mutant L219F/H221Q/R222Y, pH 7.4, 37°C); 0.0157 mM for 4-nitrophenol (mutant L173A, pH 7.4, 37°C); 0.0169 mM for 4-nitrophenol (wild-type, pH 7.4, 37°C); 0.0178 mM for 4-nitrophenol (mutant K91M/A92D, pH 7.4, 37°C); 0.0188 mM for 4-nitrophenol (mutant E241A, pH 7.4, 37°C); 0.03 mM for 4-nitrophenol (mutant R42Q, pH 7.4, 37°C); 0.0492 mM for 4-nitrophenol (mutant N152A, pH 7.4, 37°C); 0.1917 mM for 4-Methylumbelliferone (isoform UGT1A8, pH 7.4, 37°C)
Source tissue: liver
Variants: D152A (site-directed mutagenesis, exchange of a conserved residue from isozyme UGT1A9 for the corresponding residue in isozyme UGT1A8, the mutant shows altered substrate specificity compared to wild-type isozyme UGT1A9, the mutant is active with the substrate 3-hydroxydesloratadine specific for isozyme UGT1A8); E241A (site-directed mutagenesis, exchange of a conserved residue from isozyme UGT1A9 for the corresponding residue in isozyme UGT1A8, the mutant shows altered substrate specificity compared to wild-type isozyme UGT1A9); E241A (replacement of amino acid to corresponding residue of isoform UGT1A8); K91M/A92D (site-directed mutagenesis, exchange of conserved residues from isozyme UGT1A9 for the corresponding residues in isozyme UGT1A8, the mutant shows altered substrate specificity compared to wild-type isozyme UGT1A9); K91M/A92D (replacement of amino acid to corresponding residue of isoform UGT1A8); L173A (site-directed mutagenesis, exchange of a conserved residue from isozyme UGT1A9 for the corresponding residue in isozyme UGT1A8, the mutant shows altered substrate specificity compared to wild-type isozyme UGT1A9); L173A (replacement of amino acid to corresponding residue of isoform UGT1A8); L219F/H221Q/R222Y (site-directed mutagenesis, exchange of conserved residues from isozyme UGT1A9 for the corresponding residues in isozyme UGT1A8, the mutant shows altered substrate specificity compared to wild-type isozyme UGT1A9); L219F/H221Q/R222Y (replacement of amino acid to corresponding residue of isoform UGT1A8); N152A (replacement of amino acid to corresponding residue of isoform UGT1A8, increase in Km and Vmax values for substrates 4-methylumbelliferone and 4-nitrophenol. Active against substrate 3-hydroxydesloratadine, specifc substrate of isoform UGT1A8); R42Q (site-directed mutagenesis, exchange of a conserved residue from isozyme UGT1A9 for the corresponding residue in isozyme UGT1A8, the mutant shows altered substrate specificity compared to wild-type isozyme UGT1A9); R42Q (replacement of amino acid to corresponding residue of isoform UGT1A8, increase in Km value for substrates 4-methylumbelliferone and 4-nitrophenol); Y106F/G111S/D115G (site-directed mutagenesis, exchange of conserved residues from isozyme UGT1A9 for the corresponding residues in isozyme UGT1A8, the mutant shows altered substrate specificity compared to wild-type isozyme UGT1A9); Y106F/G111S/D115G (replacement of amino acid to corresponding residue of isoform UGT1A8, increase in Vmax value for substrates 4-methylumbelliferone and 4-nitrophenol)
Subunits: dimer
pH optimum: 7.4 (assay at)
Temperature optimum: 37 °C (assay at)
Cloning: expression in HEK-293 cell; expression in insect cell; expression of wild-type isozyme UGT1A10 in insect cells, overview; expression of wild-type isozyme UGT1A7 in insect cells, overview; expression of wild-type isozyme UGT1A8 in insect cells, overview; expression of wild-type isozyme UGT1A9 and mutants in HEK-293 cells, expression of wild-type isozyme UGT1A9 in insect cells, expression levels, overview
Names used: UDP-glucuronosyltransferase; UGT1A8; UGT1A9